Organism: Escherichia coli K-12 MG1655
EC: 2.1.1.190
Location: Cytoplasmic
General function: Translation, ribosomal structure and biogenesis
Specific function: Catalyzes the formation of 5-methyl-uridine at position 1939 (M-5-U1939) in 23S rRNA

Metabolites:
S-Adenosylhomocysteine

Gene Ontology:
Function: binding; catalytic activity; methyltransferase activity; nucleic acid binding; RNA binding; RNA methyltransferase activity; transferase activity; transferase activity, transferring one-carbon groups
Process: cellular macromolecule metabolic process; macromolecule metabolic process; metabolic process; RNA metabolic process; RNA processing

References:
PMID 11779873, PMID 9278503, PMID 16738553, PMID 15016356, PMID 15766524, PMID 12907714

Protein: 23S rRNA (uracil-5-)-methyltransferase rumA (rumA, b2785, UniProt P55135); also called 23S rRNA(M-5-U1939)-methyltransferase